RPLP0P6 (Homo sapiens): relations recorded in Comparative Toxicogenomics Database
Gene-to-gene relations here were derived automatically, often by joining two papers through a shared chemical. They need not mean that one gene acts on the other.

RPLP0P6 has its state changed by FLOT1 [PMID 22669515, 25895662]; FLOT2 [PMID 22669515, 25895662].
RPLP0P6 is affected by chloropicrin [PMID 28476498]; clozapine [PMID 34122009]; coumarin [PMID 35688186]; haloperidol [PMID 34122009]; methylparaben [PMID 31745603]; silicon dioxide [PMID 25895662].